Malonyl-[ACP] methyltransferase (Malonyl-[acyl-carrier protein] O-methyltransferase, bioC, UniProt A6UYW3)

Organism: Pseudomonas paraeruginosa PA7
EC: 2.1.1.197

Function
Converts the free carboxyl group of a malonyl-thioester to its methyl ester by transfer of a methyl group from S-adenosyl-L-methionine (SAM). It allows to synthesize pimeloyl-ACP via the fatty acid synthetic pathway.

Reactions catalysed
a malonyl-[acp] + S-Adenosylmethionine => S-Adenosylhomocysteine + a malonyl-[acp] methyl ester